CPD-5164 (cpd24557) in ModelSEED biochemistry

formula C126H208N2O42P2, charge -2, mass 2484.0; SMILES CC(=O)N[C@H]1[C@H](O[C@H]2[C@H](O)[C@@H](NC(C)=O)[C@@H](OP(=O)([O-])OP(=O)([O-])OCCC(C)CC/C=C(/C)CC/C=C(/C)CC/C=C(/C)CC/C=C(/C)CC/C=C(/C)CC/C=C(/C)CC/C=C(/C)CC/C=C(/C)CC/C=C(/C)CC/C=C(/C)CC/C=C(/C)CC/C=C(/C)CC/C=C(\C)CC/C=C(\C)CCC=C(C)C)O[C@@H]2CO)O[C@H](CO)[C@@H](O[C@@H]2O[C@H](CO[C@H]3O[C@H](CO)[C@@H](O)[C@H](O)[C@@H]3O)[C@@H](O)[C@H](O[C@H]3O[C@H](CO)[C@@H](O)[C@H](O)[C@@H]3O[C@H]3O[C@H](CO)[C@@H](O)[C@H](O)[C@@H]3O[C@H]3O[C@H](CO)[C@@H](O)[C@H](O)[C@@H]3O)[C@@H]2O)[C@@H]1O; InChIKey WMSWZXXUBKPOOZ-CZHKKLGASA-L

Synonyms: a (mannosyl)5-(N-acetylglucosaminyl)2-diphosphodolichol; alpha-D-mannosyl-(1->2)-alpha-D-mannosyl-(1->2)-alpha-D-mannosyl-(1->3)-[alpha-D-mannosyl-(1->6)]-beta-D-mannosyl-(1->4)-N-acetyl-beta-D-glucosaminyl-(1->4)-N-acetyl-alpha-D-glucosaminyl-diphosphodolichol

MetaCyc CPD-5164

Formed in:
- 2 GDP-mannose + CPD-5162 <=> 2 GDP + 2 H+ + CPD-5164 (rxn24085, EC 2.4.1.131)
- GDP-mannose + CPD-5163 <=> GDP + H+ + CPD-5164 (rxn28312)
- CPD-5164 [inside] <=> CPD-5164 [outside] (rxn47751)
Consumed in:
- CPD-171 + CPD-5164 <=> H+ + CPD-5165 + DOLICHOLP (rxn24087, EC 2.4.1.258)